MNXR160040: O-antigen group O:56 polymerase yielding a very long O antigen chain length (100 repeat units)

Reaction: Periplasmic O antigen group O:56 polysaccharide with a very long chain length (100 repeat units) (MNXM1092376) + 99 undecaprenyl diphosphate (MNXM1364680) = 100 Periplasmic O antigen group O:56 repeat unit on undecaprenyl diphosphate carrier (MNXM1094375)
Not balanced or not checked.
Compounds:
- Periplasmic O antigen group O:56 polysaccharide with a very long chain length (100 repeat units) (MNXM1092376; biggM:OA56_VL)
- undecaprenyl diphosphate (MNXM1364680; chebi:53042), C55H92O7P2, charge 0, SMILES CC(C)=CCCC(C)=CCCC(C)=CCCC(C)=CCCC(C)=CCCC(C)=CCCC(C)=CCCC(C)=CCCC(C)=CCCC(C)=CCCC(C)=CCOP(=O)(O)OP(=O)(O)O
- Periplasmic O antigen group O:56 repeat unit on undecaprenyl diphosphate carrier (MNXM1094375; biggM:udcdpglcnac_a1_3_galnac_b1_4_rib_b1_3_qui4N)

The same reaction in each source database:
- BiGG OA56PVL (O-antigen group O:56 polymerase yielding a very long O antigen chain length (100 repeat units)): 99 Undecaprenyl diphosphate + Periplasmic O antigen group O:56 polysaccharide with a very long chain length (100 repeat units) = 100 Periplasmic O antigen group O:56  repeat unit on undecaprenyl diphosphate carrier
